MNXR182778: TrnRxn_cpd06623

Reaction: (-)-epigallocatechin 3-gallate [side 1] = (-)-epigallocatechin 3-gallate [side 2]
Mass and charge balanced. Transport between compartments.

The same reaction in each source database:
- ModelSEED rxn39172 (TrnRxn_cpd06623): Epigallocatechin 3-gallate [inside] = Epigallocatechin 3-gallate [outside]
